Ccl1 (MGI:MGI:98258)
GO-CAM causal activity model. Organism: Mus musculus.

Annotated activities:
- Ccl1 has cytokine activity [direct assay: PMID 9670926]
- Ccl1 acts causally upstream of or within chemotaxis [direct assay: PMID 9670926]
- Ccl1 has protein binding; input Ccr8 [physical interaction: PMID 9670926]